Organism: Picosynechococcus sp. (strain ATCC 27264 / PCC 7002 / PR-6) (Agmenellum quadruplicatum)

Sub-pathway: chorismate from D-erythrose 4-phosphate and phosphoenolpyruvate
Step 2 of 7: 3-dehydroquinate synthase, gene aroB (SYNPCC7002_A1146), UniProt B1XKA0, EC 4.2.3.4
  7-phospho-2-dehydro-3-deoxy-D-arabino-heptonate = 3-dehydroquinate + phosphate [RHEA:21968]
  Cofactors: Co(2+), Zn(2+), NAD(+)
  Location: Cytoplasm
  Evidence for the pathway: by sequence model
Step 7 of 7: Chorismate synthase, gene aroC (SYNPCC7002_A2147), UniProt B1XIM6, EC 4.2.3.5
  5-O-(1-carboxyvinyl)-3-phosphoshikimate = chorismate + phosphate [RHEA:21020]
  Cofactors: FMNH2
  Evidence for the pathway: by sequence model

Pathway: chorismate biosynthesis (metabolic intermediate biosynthesis) in Picosynechococcus sp. (strain ATCC 27264 / PCC 7002 / PR-6) (Agmenellum quadruplicatum).
